HMG-CoA reductase (3-hydroxymethyl-3-methylglutaryl-CoA lyase, cytoplasmic, HMGCLL1, UniProt Q8TB92)

Organism: Homo sapiens
EC: 4.1.3.4

Function:
Non-mitochondrial 3-hydroxymethyl-3-methylglutaryl-CoA lyase that catalyzes a cation-dependent cleavage of (S)-3-hydroxy-3-methylglutaryl-CoA into acetyl-CoA and acetoacetate, a key step in ketogenesis, the products of which support energy production in nonhepatic animal tissues.

Reactions catalysed:
HMG-CoA + NADP => Mevalonic acid + NADPH